Candidate Homo sapiens genes, from OCR of the figure and alias matching: WARS1, ATR, ANTXR1, MMAB, SERPINA2, TP53, TP63, TP73, CDKN1A, TCEAL1, NSG1, H3P16

Caption: Pathological polyploidization in the liver. In the pathological liver, hepatocytes progress through G1 and enter S-phase, but fail with cell mitosis, leading to formation of mononucleated polyploid hepatocytes. The G2/M arrest is controlled by p53/p21 signaling pathway
Paper: Hepatocyte polyploidization and its association with pathophysiological processes. Min-Jun Wang, et al. Cell Death Dis. 2017 May;8(5):e2805. PMC5520697, F4
Pathway figure: Pathological polyploidization in the liver
